Organism: Burkholderia orbicola (strain AU 1054)

Member: S-adenosylmethionine:tRNA ribosyltransferase-isomerase, gene queA (Bcen_0239), UniProt Q1BZ02, EC 2.4.99.17
  7-aminomethyl-7-carbaguanosine(34) in tRNA + S-adenosyl-L-methionine = epoxyqueuosine(34) in tRNA + adenine + L-methionine + 2 H(+) [RHEA:32155]
  Location: Cytoplasm
  Evidence for the pathway: by sequence model
Member: NADPH-dependent 7-cyano-7-deazaguanine reductase, gene queF (Bcen_2125), UniProt Q1BTM9, EC 1.7.1.13
  7-aminomethyl-7-carbaguanine + 2 NADP(+) = 7-cyano-7-carbaguanine + 2 NADPH + 3 H(+) [RHEA:13409]
  Location: Cytoplasm
  Evidence for the pathway: by sequence model

Pathway: tRNA-queuosine biosynthesis (trna modification) in Burkholderia orbicola (strain AU 1054).
